Text mining of the figure suggests these Homo sapiens genes: NRXN1, GRM3, SNAP91, KCNQ5, CACNA1C, GRIN2A, GRIA3, GRIA4, GRM1, AKT3, C4A

Caption: Rare and common SCZ risk variants converge on pathways influencing synaptic function (shown as gene names in rounded rectangles). Core deficits in synaptic transmission, in tandem with decreased mitochondrial bioenergetics and increased synaptic pruning, are hallmarks of the observed altered connectivity in SCZ. Specific risk genes implicated in each pathway are depicted within the neuronal synapse and surrounding glial cells (astrocyte and microglia)
Paper: From Variants to Mechanisms: Neurogenomics in the Post-GWAS Era. Michael P Margolis, et al. Neuron. 2025 Nov 05;113(21). PMC12626417, F4
Pathway figure: Genetic risk converges on synaptic dysfunction in SCZ
